Organism: Arabidopsis thaliana
Source: ATRM (Arabidopsis Transcriptional Regulatory Map)

Activated targets (1):
- AIR3 (AT2G04160), Subtilisin-like serine endopeptidase family protein: PMID 11114891

Regulon: NAC1 regulon
Regulator gene: AT1G56010, NAC domain containing protein 1
